Reaction: nitrite + 2 Cytochrome c2 = hydroxylamine + 2 Cytochrome c3 + H2O
Not balanced or not checked.
Compounds:
- nitrite (MNXM107; chebi:16301), NO2, charge -1, SMILES O=N[O-]
- Cytochrome c2 (MNXM731962; seedM:cpd00110), C42H42FeN8O8S2*4, charge -2, SMILES [*]NC(=O)[C@H](CSC(C)C1=C(C)C2=N/C1=C\C1=C(C)C(CCC(=O)[O-])=C3/C=C4\N=C(/C=C5/C(C)=C(C(C)SC[C@H](NC([*])=O)C(=O)N[*])/C(=C/2)N5[Fe]N13)C(C)=C4CCC(=O)[O-])NC([*])=O
- hydroxylamine (MNXM730229; chebi:15429), H3NO, charge 0, SMILES [H]ON([H])[H]
- Cytochrome c3 (MNXM731953; seedM:cpd00109), C42H42FeN8O8S2*4, charge -1, SMILES [*]NC(=O)[C@H](CSC(C)C1=C(C)C2=N/C1=C\C1=C(C)C(CCC(=O)[O-])=C3/C=C4\N=C(/C=C5/C(C)=C(C(C)SC[C@H](NC([*])=O)C(=O)N[*])/C(=C/2)N5[Fe+]N13)C(C)=C4CCC(=O)[O-])NC([*])=O
- H2O (WATER; mnx:WATER), H2O, charge 0, SMILES [H]O[H]

The same reaction in each source database:
- ModelSEED: H2O + 2 Cytochrome c3+ + Hydroxylamine = 4 H+ + Nitrite + 2 Cytochrome c2+

Names: hydroxylamine:ferricytochrome-c oxidoreductase; hydroxylamine dehydrogenase
EC numbers: 1.7.2.6 (hydroxylamine dehydrogenase)
Source identifiers: ModelSEED rxn40053
MetaNetX MNXR183302
